Capns2 (MGI:MGI:1916793)
GO-CAM causal activity model. Organism: Mus musculus.

Annotated activities:
- Capns2 has protein binding [physical interaction: PMID 17646163]